Organism: Bos taurus
Type: enzyme
EC: 2.3.2.23
General function: Involved in ATP binding
Specific function: Accepts ubiquitin from the E1 complex and catalyzes its covalent attachment to other proteins. In vitro, in the presence or in the absence of BRCA1-BARD1 E3 ubiquitin-protein ligase complex, catalyzes the synthesis of 'Lys-48'-linked polyubiquitin chains. Does not transfer ubiquitin directly to but elongates monoubiquitinated substrate protein. Mediates the selective degradation of short-lived and abnormal proteins, such as the endoplasmic reticulum-associated degradation (ERAD) of misfolded lumenal proteins. Ubiquitinates huntingtin. May mediate foam cell formation by the suppression of apoptosis of lipid-bearing macrophages through ubiquitination and subsequence degradation of p53/TP53 (By similarity). Proposed to be involved in ubiquitination and proteolytic processing of NF-kappa-B; in vitro supports ubiquitination of NFKB1.

Associated metabolites
L-Lysine

Pathways
Protein modification; Protein ubiquitination

Protein: Ubiquitin-conjugating enzyme E2 K (gene UBE2K, UniProt P61085, BMDBP00984)